Estradiol (part 11 of 36)
Homo sapiens, Comparative Toxicogenomics Database, MeSH D004958

- EGF protein inhibits the reaction [Estradiol results in decreased expression of EFR3B mRNA] (PMID 24758408)
- [Estradiol co-treated with TGFB1 protein] results in increased expression of EFR3B mRNA (PMID 30165855)
- [Progesterone co-treated with Estradiol] results in decreased expression of EFS mRNA (PMID 17404688)
- EGF protein inhibits the reaction [[Estradiol co-treated with EGFR protein] results in increased expression of SIAH2 mRNA] (PMID 18629630)
- EGF protein inhibits the reaction [[Estradiol co-treated with EGFR protein] results in increased expression of SIAH2 protein] (PMID 18629630)
- EGF protein inhibits the reaction [Estradiol results in decreased expression of EGLN3 mRNA] (PMID 24758408)
- EGF protein inhibits the reaction [Estradiol results in decreased expression of ELL2 mRNA] (PMID 24758408)
- EGF protein inhibits the reaction [Estradiol results in decreased expression of ENPP1 mRNA] (PMID 24758408)
- EGF protein inhibits the reaction [Estradiol results in decreased expression of EPAS1 mRNA] (PMID 24758408)
- EGF protein inhibits the reaction [Estradiol results in decreased expression of EPHA4 mRNA] (PMID 24758408)
- EGF protein inhibits the reaction [Estradiol results in decreased expression of F2RL1 mRNA] (PMID 24758408)
- EGF protein inhibits the reaction [Estradiol results in decreased expression of FBXO32 mRNA] (PMID 24758408)
- EGF protein inhibits the reaction [Estradiol results in decreased expression of FUT8-AS1 mRNA] (PMID 24758408)
- EGF protein inhibits the reaction [Estradiol results in decreased expression of GALNT10 mRNA] (PMID 24758408)
- EGF protein inhibits the reaction [Estradiol results in decreased expression of GPRC5A mRNA] (PMID 24758408)
- EGF protein inhibits the reaction [Estradiol results in decreased expression of GULP1 mRNA] (PMID 24758408)
- EGF protein inhibits the reaction [Estradiol results in decreased expression of HDAC5 mRNA] (PMID 24758408)
- EGF protein inhibits the reaction [Estradiol results in decreased expression of ID2 mRNA] (PMID 24758408)
- EGF protein inhibits the reaction [Estradiol results in decreased expression of INPP4B mRNA] (PMID 24758408)
- EGF protein inhibits the reaction [Estradiol results in decreased expression of ITGB6 mRNA] (PMID 24758408)
- EGF protein inhibits the reaction [Estradiol results in decreased expression of ITPR1 mRNA] (PMID 24758408)
- EGF protein inhibits the reaction [Estradiol results in decreased expression of KLF6 mRNA] (PMID 24758408)
- EGF protein inhibits the reaction [Estradiol results in decreased expression of KRT20 mRNA] (PMID 24758408)
- EGF protein inhibits the reaction [Estradiol results in decreased expression of LGALS8 mRNA] (PMID 24758408)
- EGF protein inhibits the reaction [Estradiol results in decreased expression of LIPH mRNA] (PMID 24758408)
- EGF protein inhibits the reaction [Estradiol results in decreased expression of LMO7 mRNA] (PMID 24758408)
- EGF protein inhibits the reaction [Estradiol results in decreased expression of LXN mRNA] (PMID 24758408)
- EGF protein inhibits the reaction [Estradiol results in decreased expression of MIR21 mRNA] (PMID 24758408)
- EGF protein inhibits the reaction [Estradiol results in decreased expression of MYADM mRNA] (PMID 24758408)
- EGF protein inhibits the reaction [Estradiol results in decreased expression of NFATC2 mRNA] (PMID 24758408)
- EGF protein inhibits the reaction [Estradiol results in decreased expression of NFKBIZ mRNA] (PMID 24758408)
- EGF protein inhibits the reaction [Estradiol results in decreased expression of NHS mRNA] (PMID 24758408)
- EGF protein inhibits the reaction [Estradiol results in decreased expression of NME7 mRNA] (PMID 24758408)
- EGF protein inhibits the reaction [Estradiol results in decreased expression of NT5E mRNA] (PMID 24758408)
- EGF protein inhibits the reaction [Estradiol results in decreased expression of NVL mRNA] (PMID 24758408)
- EGF protein inhibits the reaction [Estradiol results in decreased expression of OSBPL6 mRNA] (PMID 24758408)
- EGF protein inhibits the reaction [Estradiol results in decreased expression of OXTR mRNA] (PMID 24758408)
- EGF protein inhibits the reaction [Estradiol results in decreased expression of PAPSS2 mRNA] (PMID 24758408)
- EGF protein inhibits the reaction [Estradiol results in decreased expression of PAWR mRNA] (PMID 24758408)
- EGF protein inhibits the reaction [Estradiol results in decreased expression of PGM2L1 mRNA] (PMID 24758408)
- EGF protein inhibits the reaction [Estradiol results in decreased expression of PLEKHH2 mRNA] (PMID 24758408)
- EGF protein inhibits the reaction [Estradiol results in decreased expression of PLK2 mRNA] (PMID 24758408)
- EGF protein inhibits the reaction [Estradiol results in decreased expression of PMEPA1 mRNA] (PMID 24758408)
- EGF protein inhibits the reaction [Estradiol results in decreased expression of PXN mRNA] (PMID 24758408)
- EGF protein inhibits the reaction [Estradiol results in decreased expression of RASD1 mRNA] (PMID 24758408)
- EGF protein inhibits the reaction [Estradiol results in decreased expression of RBMS1 mRNA] (PMID 24758408)
- EGF protein inhibits the reaction [Estradiol results in decreased expression of RND1 mRNA] (PMID 24758408)
- EGF protein inhibits the reaction [Estradiol results in decreased expression of RND3 mRNA] (PMID 24758408)
- EGF protein inhibits the reaction [Estradiol results in decreased expression of SEMA4B mRNA] (PMID 24758408)
- EGF protein inhibits the reaction [Estradiol results in decreased expression of SFMBT2 mRNA] (PMID 24758408)
- EGF protein inhibits the reaction [Estradiol results in decreased expression of SMAD3 mRNA] (PMID 24758408)
- EGF protein inhibits the reaction [Estradiol results in decreased expression of STARD4 mRNA] (PMID 24758408)
- EGF protein inhibits the reaction [Estradiol results in decreased expression of SYTL2 mRNA] (PMID 24758408)
- EGF protein inhibits the reaction [Estradiol results in decreased expression of TBC1D8 mRNA] (PMID 24758408)
- EGF protein inhibits the reaction [Estradiol results in decreased expression of TFPI mRNA] (PMID 24758408)
- EGF protein inhibits the reaction [Estradiol results in decreased expression of TGFB2 mRNA] (PMID 24758408)
- EGF protein inhibits the reaction [Estradiol results in decreased expression of TM4SF1 mRNA] (PMID 24758408)
- EGF protein inhibits the reaction [Estradiol results in decreased expression of TMEM45B mRNA] (PMID 24758408)
- EGF protein inhibits the reaction [Estradiol results in decreased expression of TNFRSF11B mRNA] (PMID 24758408)
- EGF protein inhibits the reaction [Estradiol results in decreased expression of UBALD2 mRNA] (PMID 24758408)
- EGF protein inhibits the reaction [Estradiol results in decreased expression of VMP1 mRNA] (PMID 24758408)
- EGF protein inhibits the reaction [Estradiol results in decreased expression of WNT3 mRNA] (PMID 24758408)
- EGF protein inhibits the reaction [Estradiol results in increased expression of FAM111B mRNA] (PMID 24758408)
- EGF protein inhibits the reaction [Estradiol results in increased expression of FAM161A mRNA] (PMID 24758408)
- EGF protein inhibits the reaction [Estradiol results in increased expression of HDAC11 mRNA] (PMID 24758408)
- EGF protein inhibits the reaction [Estradiol results in increased expression of HLA-DRB1 mRNA] (PMID 24758408)
- EGF protein inhibits the reaction [Estradiol results in increased expression of HLA-DRB6 mRNA] (PMID 24758408)
- EGF protein inhibits the reaction [Estradiol results in increased expression of HR mRNA] (PMID 24758408)
- EGF protein inhibits the reaction [Estradiol results in increased expression of KBTBD6 mRNA] (PMID 24758408)
- EGF protein inhibits the reaction [Estradiol results in increased expression of KCNK5 mRNA] (PMID 24758408)
- EGF protein inhibits the reaction [Estradiol results in increased expression of MBOAT1 mRNA] (PMID 24758408)
- EGF protein inhibits the reaction [Estradiol results in increased expression of MCM2 mRNA] (PMID 24758408)
- EGF protein inhibits the reaction [Estradiol results in increased expression of MCM5 mRNA] (PMID 24758408)
- EGF protein inhibits the reaction [Estradiol results in increased expression of MICB mRNA] (PMID 24758408)
- EGF protein inhibits the reaction [Estradiol results in increased expression of MPPED2 mRNA] (PMID 24758408)
- EGF protein inhibits the reaction [Estradiol results in increased expression of MSMB mRNA] (PMID 24758408)
- EGF protein inhibits the reaction [Estradiol results in increased expression of NHERF1 mRNA] (PMID 24758408)
- EGF protein inhibits the reaction [Estradiol results in increased expression of NR2F2 mRNA] (PMID 24758408)
- EGF protein inhibits the reaction [Estradiol results in increased expression of PEX11A mRNA] (PMID 24758408)
- EGF protein inhibits the reaction [Estradiol results in increased expression of RBL1 mRNA] (PMID 24758408)
- EGF protein inhibits the reaction [Estradiol results in increased expression of REEP1 mRNA] (PMID 24758408)
- EGF protein inhibits the reaction [Estradiol results in increased expression of RETREG1 mRNA] (PMID 24758408)
- EGF protein inhibits the reaction [Estradiol results in increased expression of RHOBTB3 mRNA] (PMID 24758408)
- EGF protein inhibits the reaction [Estradiol results in increased expression of RLN2 mRNA] (PMID 24758408)
- EGF protein inhibits the reaction [Estradiol results in increased expression of SMOC2 mRNA] (PMID 24758408)
- EGF protein inhibits the reaction [Estradiol results in increased expression of SOX3 mRNA] (PMID 24758408)
- EGF protein inhibits the reaction [Estradiol results in increased expression of SYTL4 mRNA] (PMID 24758408)
- EGF protein inhibits the reaction [Estradiol results in increased expression of TMEM229B mRNA] (PMID 24758408)
- EGF protein inhibits the reaction [Estradiol results in increased expression of TSKU mRNA] (PMID 24758408)
- EGF protein inhibits the reaction [Estradiol results in increased expression of TTC39A mRNA] (PMID 24758408)
- EGF protein inhibits the reaction [Estradiol results in increased expression of WDHD1 mRNA] (PMID 24758408)
- EGF protein inhibits the reaction [Estradiol results in increased expression of XYLT1 mRNA] (PMID 24758408)
- EGF protein promotes the reaction [Estradiol results in decreased expression of ELF5 mRNA] (PMID 24758408)
- EGF protein promotes the reaction [Estradiol results in decreased expression of ERBB3 mRNA] (PMID 24758408)
- EGF protein promotes the reaction [Estradiol results in decreased expression of FXYD3 mRNA] (PMID 24758408)
- EGF protein promotes the reaction [Estradiol results in decreased expression of IGSF5 mRNA] (PMID 24758408)
- EGF protein promotes the reaction [Estradiol results in decreased expression of KANSL1L mRNA] (PMID 24758408)
- EGF protein promotes the reaction [Estradiol results in decreased expression of PACSIN1 mRNA] (PMID 24758408)
- EGF protein promotes the reaction [Estradiol results in decreased expression of PPARA mRNA] (PMID 24758408)
- EGF protein promotes the reaction [Estradiol results in decreased expression of SLC31A2 mRNA] (PMID 24758408)
- EGF protein promotes the reaction [Estradiol results in decreased expression of SPATA17 mRNA] (PMID 24758408)
- EGF protein promotes the reaction [Estradiol results in decreased expression of STAU2 mRNA] (PMID 24758408)
- EGF protein promotes the reaction [Estradiol results in decreased expression of SYT1 mRNA] (PMID 24758408)
- EGF protein promotes the reaction [Estradiol results in decreased expression of TMPRSS2 mRNA] (PMID 24758408)
- EGF protein promotes the reaction [Estradiol results in decreased expression of UTRN mRNA] (PMID 24758408)
- EGF protein promotes the reaction [Estradiol results in increased expression of EGR3 mRNA] (PMID 24758408)
- EGF protein promotes the reaction [Estradiol results in increased expression of FCMR mRNA] (PMID 24758408)
- EGF protein promotes the reaction [Estradiol results in increased expression of FHL2 mRNA] (PMID 24758408)
- EGF protein promotes the reaction [Estradiol results in increased expression of FRK mRNA] (PMID 24758408)
- EGF protein promotes the reaction [Estradiol results in increased expression of GAD1 mRNA] (PMID 24758408)
- EGF protein promotes the reaction [Estradiol results in increased expression of GFRA2 mRNA] (PMID 24758408)
- EGF protein promotes the reaction [Estradiol results in increased expression of HEG1 mRNA] (PMID 24758408)
- EGF protein promotes the reaction [Estradiol results in increased expression of HIPK2 mRNA] (PMID 24758408)
- EGF protein promotes the reaction [Estradiol results in increased expression of IFITM10 mRNA] (PMID 24758408)
- EGF protein promotes the reaction [Estradiol results in increased expression of IL15RA mRNA] (PMID 24758408)
- EGF protein promotes the reaction [Estradiol results in increased expression of IL20 mRNA] (PMID 24758408)
- EGF protein promotes the reaction [Estradiol results in increased expression of IL24 mRNA] (PMID 24758408)
- EGF protein promotes the reaction [Estradiol results in increased expression of IRS1 mRNA] (PMID 24758408)
- EGF protein promotes the reaction [Estradiol results in increased expression of ISG20 mRNA] (PMID 24758408)
- EGF protein promotes the reaction [Estradiol results in increased expression of LONRF2 mRNA] (PMID 24758408)
- EGF protein promotes the reaction [Estradiol results in increased expression of LOXL1 mRNA] (PMID 24758408)
- EGF protein promotes the reaction [Estradiol results in increased expression of MACF1 mRNA] (PMID 24758408)
- EGF protein promotes the reaction [Estradiol results in increased expression of MREG mRNA] (PMID 24758408)
- EGF protein promotes the reaction [Estradiol results in increased expression of MTHFD1L mRNA] (PMID 24758408)
- EGF protein promotes the reaction [Estradiol results in increased expression of NAV2 mRNA] (PMID 24758408)
- EGF protein promotes the reaction [Estradiol results in increased expression of NBPF4 mRNA] (PMID 24758408)
- EGF protein promotes the reaction [Estradiol results in increased expression of NOLC1 mRNA] (PMID 24758408)
- EGF protein promotes the reaction [Estradiol results in increased expression of OLFM4 mRNA] (PMID 21048224)
- EGF protein promotes the reaction [Estradiol results in increased expression of PADI1 mRNA] (PMID 24758408)
- EGF protein promotes the reaction [Estradiol results in increased expression of PADI3 mRNA] (PMID 24758408)
- EGF protein promotes the reaction [Estradiol results in increased expression of PALS2 mRNA] (PMID 24758408)
- EGF protein promotes the reaction [Estradiol results in increased expression of PCOLCE2 mRNA] (PMID 24758408)
- EGF protein promotes the reaction [Estradiol results in increased expression of PLAC1 mRNA] (PMID 24758408)
- EGF protein promotes the reaction [Estradiol results in increased expression of PMAIP1 mRNA] (PMID 24758408)
- EGF protein promotes the reaction [Estradiol results in increased expression of PNP mRNA] (PMID 24758408)
- EGF protein promotes the reaction [Estradiol results in increased expression of PPM1E mRNA] (PMID 24758408)
- EGF protein promotes the reaction [Estradiol results in increased expression of PRAG1 mRNA] (PMID 24758408)
- EGF protein promotes the reaction [Estradiol results in increased expression of PRSS23 mRNA] (PMID 24758408)
- EGF protein promotes the reaction [Estradiol results in increased expression of PSAT1 mRNA] (PMID 24758408)
- EGF protein promotes the reaction [Estradiol results in increased expression of RAB31 mRNA] (PMID 24758408)
- EGF protein promotes the reaction [Estradiol results in increased expression of RAI14 mRNA] (PMID 24758408)
- EGF protein promotes the reaction [Estradiol results in increased expression of RUNX2 mRNA] (PMID 24758408)
- EGF protein promotes the reaction [Estradiol results in increased expression of SEMA3B mRNA] (PMID 24758408)
- EGF protein promotes the reaction [Estradiol results in increased expression of SLC16A1 mRNA] (PMID 24758408)
- EGF protein promotes the reaction [Estradiol results in increased expression of SLC1A4 mRNA] (PMID 24758408)
- EGF protein promotes the reaction [Estradiol results in increased expression of SLC3A2 mRNA] (PMID 24758408)
- EGF protein promotes the reaction [Estradiol results in increased expression of SNHG17 mRNA] (PMID 24758408)
- EGF protein promotes the reaction [Estradiol results in increased expression of SOBP mRNA] (PMID 24758408)
- EGF protein promotes the reaction [Estradiol results in increased expression of SVIL mRNA] (PMID 24758408)
- EGF protein promotes the reaction [Estradiol results in increased expression of SYBU mRNA] (PMID 24758408)
- EGF protein promotes the reaction [Estradiol results in increased expression of SYTL5 mRNA] (PMID 24758408)
- EGF protein promotes the reaction [Estradiol results in increased expression of TAF5L mRNA] (PMID 24758408)
- EGF protein promotes the reaction [Estradiol results in increased expression of THBS1 mRNA] (PMID 24758408)
- EGF protein promotes the reaction [Estradiol results in increased expression of TIAM1 mRNA] (PMID 24758408)
- EGF protein promotes the reaction [Estradiol results in increased expression of TMPRSS3 mRNA] (PMID 24758408)
- EGF protein promotes the reaction [Estradiol results in increased expression of TPM1 mRNA] (PMID 24758408)
- EGF protein promotes the reaction [Estradiol results in increased expression of TRAF3 mRNA] (PMID 24758408)
- EGF protein promotes the reaction [Estradiol results in increased expression of TSPAN5 mRNA] (PMID 24758408)
- EGF protein promotes the reaction [Estradiol results in increased phosphorylation of EGFR protein] (PMID 20005069)
- [Estradiol co-treated with EGF protein] results in decreased expression of KMT5B mRNA (PMID 24758408)
- [Estradiol co-treated with EGF protein] results in decreased expression of RPRM mRNA (PMID 24758408)
- [Estradiol co-treated with EGF protein] results in decreased expression of SGPL1 mRNA (PMID 24758408)
- [Estradiol co-treated with EGF protein] results in decreased expression of TGFB3 mRNA (PMID 24758408)
- [Estradiol co-treated with EGF protein] results in increased expression of EGR1 mRNA (PMID 24758408)
- [Estradiol co-treated with EGF protein] results in increased expression of ELF4 mRNA (PMID 24758408)
- [Estradiol co-treated with EGF protein] results in increased expression of ETV5 mRNA (PMID 24758408)
- [Estradiol co-treated with EGF protein] results in increased expression of FCMR mRNA (PMID 24758408)
- [Estradiol co-treated with EGF protein] results in increased expression of FOSL1 mRNA (PMID 24758408)
- [Estradiol co-treated with EGF protein] results in increased expression of FOS mRNA (PMID 24758408)
- [Estradiol co-treated with EGF protein] results in increased expression of GEM mRNA (PMID 24758408)
- [Estradiol co-treated with EGF protein] results in increased expression of GFRA2 mRNA (PMID 24758408)
- [Estradiol co-treated with EGF protein] results in increased expression of HBEGF mRNA (PMID 24758408)
- [Estradiol co-treated with EGF protein] results in increased expression of HSPB8 mRNA (PMID 24758408)
- [Estradiol co-treated with EGF protein] results in increased expression of IL20 mRNA (PMID 24758408)
- [Estradiol co-treated with EGF protein] results in increased expression of IL6R mRNA (PMID 24758408)
- [Estradiol co-treated with EGF protein] results in increased expression of JUNB mRNA (PMID 24758408)
- [Estradiol co-treated with EGF protein] results in increased expression of JUN mRNA (PMID 24758408)
- [Estradiol co-treated with EGF protein] results in increased expression of LIF mRNA (PMID 24758408)
- [Estradiol co-treated with EGF protein] results in increased expression of MAFF mRNA (PMID 24758408)
- [Estradiol co-treated with EGF protein] results in increased expression of MCL1 mRNA (PMID 24758408)
- [Estradiol co-treated with EGF protein] results in increased expression of MCM4 mRNA (PMID 24758408)
- [Estradiol co-treated with EGF protein] results in increased expression of MCM7 mRNA (PMID 24758408)
- [Estradiol co-treated with EGF protein] results in increased expression of MERTK mRNA (PMID 24758408)
- [Estradiol co-treated with EGF protein] results in increased expression of MITF mRNA (PMID 24758408)
- [Estradiol co-treated with EGF protein] results in increased expression of MYC mRNA (PMID 24758408)
- [Estradiol co-treated with EGF protein] results in increased expression of OSMR mRNA (PMID 24758408)
- [Estradiol co-treated with EGF protein] results in increased expression of PRNP mRNA (PMID 24758408)
- [Estradiol co-treated with EGF protein] results in increased expression of RET mRNA (PMID 24758408)
- [Estradiol co-treated with EGF protein] results in increased expression of SGK1 mRNA (PMID 24758408)
- [Estradiol co-treated with EGF protein] results in increased expression of SOX9 mRNA (PMID 24758408)
- [Estradiol co-treated with EGF protein] results in increased expression of TGFA mRNA (PMID 24758408)
- [Estradiol co-treated with EGF protein] results in increased expression of TGFBR2 mRNA (PMID 24758408)
- [Estradiol co-treated with EGF protein] results in increased expression of TIMP1 mRNA (PMID 24758408)
- [Estradiol co-treated with EGF protein] results in increased expression of VEGFA mRNA (PMID 24758408)
- Estradiol inhibits the reaction [EGF protein results in increased expression of PLAUR protein] (PMID 19395996)
- Estradiol promotes the reaction [EGF protein results in increased phosphorylation of EGFR protein] (PMID 21185374)
- Estradiol promotes the reaction [EGF protein results in increased phosphorylation of MAPK1 protein] (PMID 16901965)
- Estradiol promotes the reaction [EGF protein results in increased phosphorylation of MAPK3 protein] (PMID 16901965)
- ICI 164384 inhibits the reaction [EGF protein promotes the reaction [Estradiol results in increased expression of OLFM4 mRNA]] (PMID 21048224)
- RTKI cpd inhibits the reaction [Estradiol promotes the reaction [EGF protein results in increased phosphorylation of EGFR protein]] (PMID 21185374)
- Tamoxifen inhibits the reaction [[Estradiol co-treated with EGF protein] results in increased expression of GFRA2 mRNA] (PMID 24758408)
- Tamoxifen inhibits the reaction [[Estradiol co-treated with EGF protein] results in increased expression of MCM4 mRNA] (PMID 24758408)
- Tamoxifen inhibits the reaction [[Estradiol co-treated with EGF protein] results in increased expression of MCM7 mRNA] (PMID 24758408)
- Tamoxifen inhibits the reaction [[Estradiol co-treated with EGF protein] results in increased expression of MERTK mRNA] (PMID 24758408)
- Tamoxifen inhibits the reaction [[Estradiol co-treated with EGF protein] results in increased expression of RET mRNA] (PMID 24758408)
- Tamoxifen inhibits the reaction [[Estradiol co-treated with EGF protein] results in increased expression of SGK1 mRNA] (PMID 24758408)
- Tamoxifen inhibits the reaction [[Estradiol co-treated with EGF protein] results in increased expression of TGFA mRNA] (PMID 24758408)
- 4-(6-bromo-1,3-benzodioxol-5-yl)-3a,4,5,9b-3H-cyclopenta(c)quinoline inhibits the reaction [Estradiol results in increased phosphorylation of EGFR protein] (PMID 31468104)
- [Estradiol co-treated with EGFR protein] results in increased expression of SIAH2 mRNA (PMID 18629630)
- [Estradiol co-treated with EGFR protein] results in increased expression of SIAH2 protein (PMID 18629630)
- [Estradiol co-treated with ESR1 protein] results in decreased expression of EGFR mRNA (PMID 19347870)
- [Estradiol co-treated with ESR1 protein] results in decreased expression of EGFR protein (PMID 19347870)
- [Estradiol co-treated with ESR2 protein] results in decreased expression of EGFR mRNA (PMID 19347870)
- [Estradiol co-treated with ESR2 protein] results in decreased expression of EGFR protein (PMID 19347870)
- [Estradiol co-treated with IGF1R mutant form] results in increased expression of EGFR mRNA (PMID 23094148)
- [Estradiol co-treated with Tetrachlorodibenzodioxin] results in decreased expression of EGFR mRNA (PMID 19619570)
- Estradiol promotes the reaction [SRC protein modified form binds to EGFR protein modified form] (PMID 31468104)
- GPER1 protein affects the reaction [Estradiol results in increased phosphorylation of EGFR protein] (PMID 31468104)
- ICI 164384 inhibits the reaction [[Estradiol co-treated with EGFR protein] results in increased expression of SIAH2 mRNA] (PMID 18629630)
- [Parathion co-treated with Estradiol] results in increased expression of EGFR protein (PMID 17622325)
- [Progesterone co-treated with Estradiol] results in increased expression of EGFR mRNA (PMID 18692832)
- RTKI cpd inhibits the reaction [Estradiol results in increased phosphorylation of EGFR protein] (PMID 21185374)
- [Estradiol co-treated with Tetrachlorodibenzodioxin] results in increased expression of EGLN3 mRNA (PMID 19619570)
- [Estradiol co-treated with TGFB1 protein] results in decreased expression of EGLN3 mRNA (PMID 30165855)
- Glyphosate promotes the reaction [Estradiol results in decreased expression of EGR1 mRNA] (PMID 17984146)
- IGF1R mutant form promotes the reaction [Estradiol results in increased expression of EGR1 mRNA] (PMID 23094148)
- [Progesterone co-treated with Estradiol] results in decreased expression of EGR1 mRNA (PMID 17404688)
- [Estradiol binds to ESR2 protein] which results in increased expression of EGR2 mRNA (PMID 20404318)
- [Estradiol co-treated with Bucladesine co-treated with Medroxyprogesterone Acetate] results in increased expression of EGR2 mRNA (PMID 20823114)
- [Estradiol co-treated with Progesterone] results in decreased expression of EGR2 mRNA (PMID 20660070)
- Arsenic inhibits the reaction [Estradiol results in increased expression of EGR3 mRNA] (PMID 33047385)
- [Estradiol co-treated with Progesterone] results in decreased expression of EGR3 mRNA (PMID 20660070)
- [Estradiol co-treated with Tetrachlorodibenzodioxin] results in decreased expression of EGR3 mRNA (PMID 19619570)
- Fulvestrant inhibits the reaction [Estradiol results in increased expression of EGR3 mRNA] (PMID 31646340)
- perfluorobutanesulfonic acid inhibits the reaction [Estradiol results in increased expression of EGR3 mRNA] (PMID 33111528)
- perfluorobutyric acid inhibits the reaction [Estradiol results in increased expression of EGR3 mRNA] (PMID 33111528)
- perfluorohexanesulfonic acid inhibits the reaction [Estradiol results in increased expression of EGR3 mRNA] (PMID 33111528)
- perfluorooctane sulfonic acid inhibits the reaction [Estradiol results in increased expression of EGR3 mRNA] (PMID 33111528)
- perfluoropentanoic acid inhibits the reaction [Estradiol results in increased expression of EGR3 mRNA] (PMID 33111528)
- Raloxifene Hydrochloride inhibits the reaction [Estradiol results in increased expression of EGR3 mRNA] (PMID 21185374)
- [Estradiol co-treated with Progesterone] results in decreased expression of EHBP1 mRNA (PMID 20660070)
- [Estradiol co-treated with Progesterone] results in decreased expression of EHD2 mRNA (PMID 20660070)
- [Estradiol co-treated with TGFB1 protein] results in increased expression of EHD3 mRNA (PMID 30165855)
- [Estradiol co-treated with Progesterone] results in decreased expression of EHF mRNA (PMID 20660070)
- [Estradiol co-treated with TGFB1 protein] results in decreased expression of EHF mRNA (PMID 30165855)
- Estradiol promotes the reaction [sodium arsenite results in decreased expression of EHMT1 mRNA] (PMID 22952798)
- sodium arsenite promotes the reaction [Estradiol results in decreased expression of EHMT1 mRNA] (PMID 22952798)
- Estradiol promotes the reaction [EIF2S1 protein binds to ESR1 protein] (PMID 27156127)
- [Progesterone co-treated with Estradiol] results in increased expression of EIF2S3 mRNA (PMID 17404688)
- [Estradiol co-treated with Bucladesine co-treated with Medroxyprogesterone Acetate] results in decreased expression of EIF3LP3 mRNA (PMID 20823114)
- Everolimus inhibits the reaction [Estradiol results in decreased phosphorylation of EIF4E protein] (PMID 16033851)
- Estradiol results in increased phosphorylation of and results in decreased activity of EIF4EBP1 protein (PMID 16033851)
- Everolimus inhibits the reaction [Estradiol results in increased phosphorylation of and results in decreased activity of EIF4EBP1 protein] (PMID 16033851)
- Everolimus inhibits the reaction [Estradiol results in increased phosphorylation of EIF4G1 protein] (PMID 16033851)
- ESR1 protein affects the reaction [Estradiol results in decreased expression of EIF5A mRNA] (PMID 15223131)
- [Estradiol co-treated with Norethindrone Acetate] results in decreased expression of EIF5A mRNA (PMID 22217510)
- ESR1 protein affects the reaction [Estradiol results in decreased expression of ELAC2 mRNA] (PMID 15223131)
- [Estradiol co-treated with Norethindrone Acetate] results in increased expression of ELAPOR1 mRNA (PMID 22217510)
- [Estradiol co-treated with Tetrachlorodibenzodioxin] results in decreased expression of ELAPOR1 mRNA (PMID 19619570)
- [Estradiol co-treated with TGFB1 protein] results in decreased expression of ELF3 mRNA (PMID 30165855)
- Estradiol promotes the reaction [ESR2 protein affects the expression of ELF3 mRNA] (PMID 20404318)
- [Estradiol co-treated with Tetrachlorodibenzodioxin] results in increased expression of ELF5 mRNA (PMID 19619570)
- Estradiol results in increased phosphorylation of and results in increased activity of ELK1 protein (PMID 16024245)
- GPER1 protein affects the reaction [Estradiol results in increased phosphorylation of ELK1 protein] (PMID 22453024)
- [Estradiol co-treated with Tetrachlorodibenzodioxin] results in increased expression of ELK3 mRNA (PMID 19619570)
